Chlorobiocic acid
KEGG compound C12471

Properties
- Formula: C21H18ClNO6
- Exact mass: 415.0823
- Mol weight: 415.82

Reactions
- Chlorobiocic acid + dTDP-5-dimethyl-L-lyxose <=> Novclobiocin 105 + dTDP (R06773)
- 3-Amino-4,7-dihydroxy-8-chlorocoumarin + 3-Dimethylallyl-4-hydroxybenzoate <=> Chlorobiocic acid (R06776)

Pathways
- Novobiocin biosynthesis (map00401)
- Biosynthesis of secondary metabolites (map01110)

Cross-references
- CAS: 114515-20-7
- PubChem: 582861
- ChEBI: 31395
- NIKKAJI: J2.783.682H
